Curated chemical-gene interactions, Comparative Toxicogenomics Database
Organism: organism not stated

The compound results in decreased activity of protein:
- CCR5 (PMID 15644495)

Interactions in context:
- the compound binds to and results in decreased activity of CCR5 protein (PMID 21539377)

Compound: Maraviroc (MeSH D000077592)
